Regulon: PsrA regulon
Organism: Burkholderia pseudomallei K96243
Source: RegPrecise 3
Regulator type: Transcription factor
Regulation mode: repressor
Size: 7 genes in 2 operons
Method: comparative genomics reconstruction; positions are relative to the first gene's start codon
Biological process: Fatty acid degradation
Effector: Oleate
Regulator family: TetR
Regulator locus tag: BPSL1882
Regulog: PsrA - Burkholderia

Regulated operons:
- psrA-fadD. Site: ATGAAAACGGCTGTTTCAAT at -74 (score 5.2). Genes: psrA (BPSL1882): Transcriptional regulator for fatty acid degradation PsrA, TetR family; fadD (BPSL1883): Long-chain-fatty-acid--CoA ligase (EC 6.2.1.3).
- fabH-fabD-fabG-acpP-fabF. Site: GATCAAACGCGGGTATGATG at -177 (score 5.9). Genes: fabH (BPSL2442): 3-oxoacyl-[acyl-carrier-protein] synthase, KASIII (EC 2.3.1.41); fabD (BPSL2441): Malonyl CoA-acyl carrier protein transacylase (EC 2.3.1.39); fabG (BPSL2440): 3-oxoacyl-[acyl-carrier protein] reductase (EC 1.1.1.100); acpP (BPSL2439): Acyl carrier protein; fabF (BPSL2438): 3-oxoacyl-[acyl-carrier-protein] synthase, KASII (EC 2.3.1.41).
